Caption: Oxidative stress-induced JNK1/2 activation and ER stress. Maternal diabetes-induced oxidative stress causes ER stress by aggravating UPR events in ER. ER stress activates UPR sensors IRE1α and PERK by phosphorylation. Activated IRE1α leads to XBP1 splicing and ASK1-JNK1/2 signaling pathway, whereas phospho-PERK activates eIF2α and CHOP, which both finally induce apoptosis and diabetic embryopathy. Activated JNK1/2 can reversely intensify ER stress. 4-PBA blocks ER stress and ER stress-induced apoptosis and NTD formation. *p-: phosphorylated-; : phosphorylation.
Paper: Decoding the oxidative stress hypothesis in diabetic embryopathy through pro-apoptotic kinase signaling. Peixin Yang, et al. Am J Obstet Gynecol. ;212(5):569-579. PMC4417047, F4
Pathway figure: Oxidative stress-induced JNK1/2 activation and ER stress
